maintenance of mitochondrial morphology protein 1
KEGG ortholog K17764
Symbol: MMM1

Pathways:
- Mitophagy - yeast (map04139)

Functional classification:
- KEGG Orthology (KO) > Brite Hierarchies > Protein families: genetic information processing > Mitochondrial biogenesis
- Mitochondrial biogenesis > Mitochondrial protein import machinery > Endoplasmic reticulum membrane and cytosol > ER-mitochondria encounter structure (ERMES) complex
- Mitochondrial biogenesis > Mitochondrial quality control factors > Mitochondrial dynamics > Mitochondrial movement

Genes in model organisms:
- Saccharomyces cerevisiae (budding yeast): MMM1
- Schizosaccharomyces pombe (fission yeast): mmm1

Cross-references:
- TC: 9.A.58.1

References:
- Hobbs AE et al. Mmm1p, a mitochondrial outer membrane protein, is connected to mitochondrial DNA (mtDNA) nucleoids and required for mtDNA stability. J Cell Biol 152:401-10 (2001) doi:10.1083/jcb.152.2.401
